MNXR175763: fatty acid elongation

Reaction: malonyl-CoA + Fatty-Acyl-CoA = CO2 + CoA + a very-long-chain fatty acyl-CoA
Not balanced or not checked.

The same reaction in each source database:
- ModelSEED rxn20890 (fatty acid elongation; RXN-1026.c): Malonyl-CoA + Fatty-Acyl-CoA = CoA + CO2 + VERY-LONG-CHAIN-FATTY-ACYL-COA
